Type: chemical
Organism: Homo sapiens

Targets:
- [this chemical] down-regulates MET by chemical inhibition. Other

Regulator: AMG 458
Identifier: CID:24764449